Organism: Homo sapiens
Source: miRTarBase
Content: experimentally tested microRNA to target interactions; genes are those of the organism named

Repressed targets with strong evidence (1):
- NOX4 (NADPH oxidase 4): Luciferase reporter assay (site cuaaaaaaggaacaagugcaauu, ugguccaagcuuaaugugcaaua); PMID 23722270

microRNA: rno-miR-25-3p
